Serine-glyoxylate cycle (SEED subsystem)

Functional roles, each with the reactions it catalyses.

Malate dehydrogenase (EC 1.1.1.37)
  rxn00248: NAD + L-Malate <=> NADH + Oxaloacetate + H+
Putative malate dehydrogenase (EC 1.1.1.37), similar to archaeal MJ1425
  rxn00248: NAD + L-Malate <=> NADH + Oxaloacetate + H+
Phosphoenolpyruvate carboxykinase [ATP] (EC 4.1.1.49)
  rxn00247: ATP + Oxaloacetate <=> ADP + CO2 + Phosphoenolpyruvate
Phosphoenolpyruvate carboxylase (EC 4.1.1.31)
  rxn00251: H2O + CO2 + Phosphoenolpyruvate => Phosphate + Oxaloacetate + H+
Phosphoenolpyruvate carboxylase, archaeal (EC 4.1.1.31)
  rxn00251: H2O + CO2 + Phosphoenolpyruvate => Phosphate + Oxaloacetate + H+
Citrate synthase (si) (EC 2.3.3.1)
  rxn00256: CoA + H+ + Citrate <=> H2O + Acetyl-CoA + Oxaloacetate
3-ketoacyl-CoA thiolase (EC 2.3.1.16)
  rxn00178: 2 Acetyl-CoA <=> CoA + Acetoacetyl-CoA
  rxn00676: Acetyl-CoA + Propionyl-CoA <=> CoA + 2-Methylacetoacetyl-CoA
  rxn00874: Acetyl-CoA + Butyryl-CoA <=> CoA + 3-Oxohexanoyl-CoA
  rxn02680: Acetyl-CoA + Octanoyl-CoA <=> CoA + 3-Oxodecanoyl-CoA
  rxn02804: Acetyl-CoA + Myristoyl-CoA <=> CoA + 3-Oxopalmitoyl-CoA
  rxn03243: Acetyl-CoA + Decanoyl-CoA <=> CoA + 3-Oxododecanoyl-CoA
  rxn03248: Acetyl-CoA + Hexanoyl-CoA <=> CoA + 3-Oxooctanoyl-CoA
  rxn06510: Acetyl-CoA + Lauroyl-CoA <=> CoA + 3-Oxotetradecanoyl-CoA
Acetoacetyl-CoA reductase (EC 1.1.1.36)
  rxn01453: NADP + (R)-3-Hydroxybutanoyl-CoA <=> NADPH + H+ + Acetoacetyl-CoA
Succinyl-CoA:3-ketoacid-coenzyme A transferase subunit A (EC 2.8.3.5)
  rxn00290: Succinyl-CoA + Acetoacetate <=> Succinate + Acetoacetyl-CoA
Succinyl-CoA:3-ketoacid-coenzyme A transferase subunit B (EC 2.8.3.5)
  rxn00290: Succinyl-CoA + Acetoacetate <=> Succinate + Acetoacetyl-CoA
Succinyl-CoA ligase [ADP-forming] alpha chain (EC 6.2.1.5)
  rxn00285: ATP + CoA + Succinate <=> ADP + Phosphate + Succinyl-CoA
Succinyl-CoA ligase [ADP-forming] beta chain (EC 6.2.1.5)
  rxn00285: ATP + CoA + Succinate <=> ADP + Phosphate + Succinyl-CoA
Methylmalonyl-CoA mutase (EC 5.4.99.2)
  rxn00602: L-methylmalonyl-CoA <=> Succinyl-CoA
Malate synthase (EC 2.3.3.9)
  rxn00330: CoA + H+ + L-Malate <=> H2O + Acetyl-CoA + Glyoxalate
Malate synthase G (EC 2.3.3.9)
  rxn00330: CoA + H+ + L-Malate <=> H2O + Acetyl-CoA + Glyoxalate
L-alanine:glyoxylate aminotransferase (EC 2.6.1.44)
  rxn00272: L-Alanine + Glyoxalate <=> Pyruvate + Glycine
  rxn00422: Pyruvate + L-Serine <=> L-Alanine + Hydroxypyruvate
Serine--pyruvate aminotransferase (EC 2.6.1.51)
  rxn00272: L-Alanine + Glyoxalate <=> Pyruvate + Glycine
  rxn00422: Pyruvate + L-Serine <=> L-Alanine + Hydroxypyruvate
Hydroxypyruvate reductase, putative (EC 1.1.1.81)
  rxn01011: NAD + Glycerate <=> NADH + H+ + Hydroxypyruvate
  rxn01013: NADP + Glycerate <=> NADPH + H+ + Hydroxypyruvate
Malyl-CoA lyase (EC 4.1.3.24)
  rxn00331: Malyl-CoA <=> Acetyl-CoA + Glyoxalate
Enolase (EC 4.2.1.11)
  rxn00459: 2-Phospho-D-glycerate <=> H2O + Phosphoenolpyruvate
Fumarate hydratase class I, aerobic (EC 4.2.1.2)
  rxn00799: L-Malate <=> H2O + Fumarate
Fumarate hydratase class I, anaerobic (EC 4.2.1.2)
  rxn00799: L-Malate <=> H2O + Fumarate
Succinate dehydrogenase flavoprotein subunit (EC 1.3.99.1)
  rxn00288: Fumarate + FADH2 => FAD + Succinate
  rxn08527: Fumarate + Menaquinol 8 => Succinate + Menaquinone 8
  rxn08528: Fumarate + 2-Demethylmenaquinol 8 <=> Succinate + 2-Demethylmenaquinone 8
  rxn09272: Succinate + Ubiquinone-8 => Fumarate + Ubiquinol-8
  rxn10126: FADH2 + Ubiquinone-8 => FAD + Ubiquinol-8
Succinate dehydrogenase iron-sulfur protein (EC 1.3.99.1)
  rxn00288: Fumarate + FADH2 => FAD + Succinate
  rxn08527: Fumarate + Menaquinol 8 => Succinate + Menaquinone 8
  rxn08528: Fumarate + 2-Demethylmenaquinol 8 <=> Succinate + 2-Demethylmenaquinone 8
  rxn09272: Succinate + Ubiquinone-8 => Fumarate + Ubiquinol-8
  rxn10126: FADH2 + Ubiquinone-8 => FAD + Ubiquinol-8
5,10-methylenetetrahydrofolate reductase (EC 1.5.1.20)
  rxn00910: NADP + 5-Methyltetrahydrofolate <=> NADPH + H+ + 5-10-Methylenetetrahydrofolate
  rxn04954: NAD + 5-Methyltetrahydrofolate <=> NADH + H+ + 5-10-Methylenetetrahydrofolate
Serine hydroxymethyltransferase (EC 2.1.2.1)
  rxn00692: H2O + Glycine + 5-10-Methylenetetrahydrofolate <=> L-Serine + Tetrahydrofolate
Formate--tetrahydrofolate ligase (EC 6.3.4.3)
  rxn00690: ATP + Formate + Tetrahydrofolate <=> ADP + Phosphate + 10-Formyltetrahydrofolate
  rxn01211: H2O + 5-10-Methenyltetrahydrofolate <=> H+ + 10-Formyltetrahydrofolate
Methenyltetrahydrofolate cyclohydrolase (EC 3.5.4.9)
  rxn00907: NADP + 5-10-Methylenetetrahydrofolate <=> NADPH + 5-10-Methenyltetrahydrofolate
  rxn01211: H2O + 5-10-Methenyltetrahydrofolate <=> H+ + 10-Formyltetrahydrofolate
Methylenetetrahydrofolate dehydrogenase (NADP+) (EC 1.5.1.5)
  rxn00907: NADP + 5-10-Methylenetetrahydrofolate <=> NADPH + 5-10-Methenyltetrahydrofolate
  rxn01211: H2O + 5-10-Methenyltetrahydrofolate <=> H+ + 10-Formyltetrahydrofolate
Aconitate hydratase (EC 4.2.1.3)
  rxn00973: Citrate <=> Isocitrate
  rxn00974: Citrate <=> H2O + cis-Aconitate
  rxn01388: Isocitrate <=> H2O + cis-Aconitate
Isocitrate lyase (EC 4.1.3.1)
  rxn00336: Isocitrate <=> Succinate + Glyoxalate
Glycerate kinase (EC 2.7.1.31)
  rxn01102: ATP + Glycerate <=> ADP + H+ + 3-Phosphoglycerate
Propionyl-CoA carboxylase carboxyl transferase subunit (EC 6.4.1.3)
  rxn01355: ATP + Propionyl-CoA + H2CO3 <=> ADP + Phosphate + H+ + D-methylmalonyl-CoA
5-formyltetrahydrofolate cyclo-ligase (EC 6.3.3.2)
  rxn01653: ATP + 5-Formyltetrahydrofolate => ADP + Phosphate + 5-10-Methenyltetrahydrofolate
Formiminotetrahydrofolate cyclodeaminase (EC 4.3.1.4)
  rxn01654: NH3 + 5-10-Methenyltetrahydrofolate => 2 H+ + 5-Formiminotetrahydrofolate
Methylcrotonyl-CoA carboxylase biotin-containing subunit (EC 6.4.1.4)
  rxn02889: ATP + H2CO3 + Dimethylacryloyl-CoA <=> ADP + Phosphate + H+ + 3-Methylglutaconyl-CoA
Methylcrotonyl-CoA carboxylase carboxyl transferase subunit (EC 6.4.1.4)
  rxn02889: ATP + H2CO3 + Dimethylacryloyl-CoA <=> ADP + Phosphate + H+ + 3-Methylglutaconyl-CoA
Methylene tetrahydromethanopterin dehydrogenase (EC 1.5.99.9)
  rxn03079: H+ + Coenzyme F420 + 5,10-Methylenetetrahydromethanopterin <=> Reduced coenzyme F420 + 5,10-Methenyltetrahydromethanopterin
N(5),N(10)-methenyltetrahydromethanopterin cyclohydrolase (EC 3.5.4.27)
  rxn02480: H2O + 5,10-Methenyltetrahydromethanopterin <=> H+ + 5-Formyl-H4MPT

Class: Carbohydrates > One-carbon Metabolism